A biochemical reaction

## Equation
2,5-Diamino-6-(5-phospho-D-ribosylamino)pyrimidin-4(3H)-one + H2O <=> 5-Amino-6-(5'-phosphoribosylamino)uracil + Ammonia

## Compounds
  H2O (C00001, H2O)
  Ammonia (C00014, NH3)
  5-Amino-6-(5'-phosphoribosylamino)uracil (C01268, C9H15N4O9P)
  2,5-Diamino-6-(5-phospho-D-ribosylamino)pyrimidin-4(3H)-one (C01304, C9H16N5O8P)

## Substrate-product pairs
  5-Amino-6-(5'-phosphoribosylamino)uracil / 2,5-Diamino-6-(5-phospho-D-ribosylamino)pyrimidin-4(3H)-one (RC00204)

## Pathways
  Riboflavin metabolism (map00740)
  Metabolic pathways (map01100)
  Biosynthesis of secondary metabolites (map01110)
  Biosynthesis of cofactors (map01240)

## Modules
  Riboflavin biosynthesis, plants and bacteria, GTP => riboflavin/FMN/FAD (M00125)

Name of this reaction: 2,5-diamino-6-hydroxy-4-(5-phosphoribosylamino)-pyrimidine 2-aminohydrolase
KEGG reaction R03459

## Enzymes
  diaminohydroxyphosphoribosylaminopyrimidine deaminase (EC 3.5.4.26)

## Orthologs
  diaminohydroxyphosphoribosylaminopyrimidine deaminase (ribD1, K01498)
  diaminohydroxyphosphoribosylaminopyrimidine deaminase / 5-amino-6-(5-phosphoribosylamino)uracil reductase (ribD, K11752): Arabidopsis PHS1, PyrD; E. coli ribD

## Cross-references
  RHEA: 21871
